Candidate Homo sapiens genes, from OCR of the figure and alias matching: FASN, SCD, SOD1, SOD2, SOD3, AKT1, AKT2, AKT3, PPARA, GABPA, NFE2L2

Caption: Schematic representation of the possible mechanism of SV-SeNPs mediated suppression of lipid accumulation in the HFP-induced HepG2 cells. (1) De novo lipogenesis: SV-SeNPs downregulates the expression of FASN, ACC1, and SCD1 by inhibiting SREBP1-mediated transcriptional activation, thereby reducing endogenous and fatty acid-induced lipogenesis and lipid drop accumulation in hepatocytes. (2) Fatty acid oxidation: SV-SeNPs improve fatty acid overloading induced ROS by activating the PI3K-AKT-Nrf2-SOD/GSHpx signaling pathway. HFP, high fructose-palmitate; SeNPs, selenium nanoparticles; SV, stevioside
Paper: Selenium Nanoparticles Decorated With Stevioside Potentially Attenuate Fructose Palmitate Induced Lipid Accumulation in HepG2 Cells. Shuai Li, et al. Mediators Inflamm. 2025;2025(NA). PMC11842145, F8
Pathway figure: Possible mechanism of SV-SeNPs mediated suppression of lipid accumulation in the HFP-induced HepG2 cells
